Pathway figure: Clinically validated resistance mechanisms to EGFR inhibitors
Paper: The quest to overcome resistance to EGFR-targeted therapies in cancer. Curtis R Chong, et al. Nat Med. ;19(11):1389-1400. PMC4049336, Figure 3
Automatic matches of the figure's words to Homo sapiens gene names (unchecked): EGFR, MET, ERBB2, BCL2L11, KRAS

Caption: Clinically validated resistance mechanisms to EGFR inhibitors. Treatment with EGFR-targeted therapy results in tumor responses, which are blunted by the selection or evolution of clones with resistant EGFR (T790M or S492R), oncogenic shift (activation, upregulation or amplification of a bypass pathway), inhibition of apoptosis or histologic transformation (figure adapted from ref. ).
